Organism: Methylobacillus flagellatus (strain ATCC 51484 / DSM 6875 / VKM B-1610 / KT)

Sub-pathway: AMP from ADP
Step 1 of 1: Adenylate kinase, gene adk (Mfla_2153), UniProt Q1GZB7, EC 2.7.4.3
  AMP + ATP = 2 ADP [RHEA:12973]
  Location: Cytoplasm
  Function: Catalyzes the reversible transfer of the terminal phosphate group between ATP and AMP. Plays an important role in cellular energy homeostasis and in adenine nucleotide metabolism.
  Evidence for the pathway: by sequence model

Sub-pathway: AMP from adenine
Step 1 of 1: Adenine phosphoribosyltransferase, gene apt (Mfla_2383), UniProt Q1GYN9, EC 2.4.2.7
  AMP + diphosphate = 5-phospho-alpha-D-ribose 1-diphosphate + adenine [RHEA:16609]
  Location: Cytoplasm
  Evidence for the pathway: by sequence model

Pathway: AMP biosynthesis via salvage pathway (purine metabolism) in Methylobacillus flagellatus (strain ATCC 51484 / DSM 6875 / VKM B-1610 / KT).
